MNXR119302: reaction in the MetaNetX namespace

Reaction: hydrogen sulfide + glutathione disulfide + H(+) = S-sulfanylglutathione + glutathione
Mass and charge balanced.

The same reaction in each source database:
- MetaCyc RXN-15348: S-sulfanylglutathione + glutathione <=> hydrogen sulfide + glutathione disulfide
- Rhea 79851: S-sulfanylglutathione + glutathione = glutathione disulfide + hydrogen sulfide + H(+)
